Salvage pathways in Saccharomyces cerevisiae S288C
Subsystem of OptFlux repository model iTO977, a genome-scale metabolic model of Saccharomyces cerevisiae S288C. It holds 62 reactions and 20 genes.

reaction | equation | compartment | EC | gene rule | PMID
RNR1_4: Ribonucleoside-diphosphate reductase large chain 1 | thioredoxin dithiol_C6H9NO2S2R2 + UDP_C9H14N2O12P2 → dUDP_C9H14N2O11P2 + thioredoxin disulfide_C6H7NO2S2R2 | cytoplasm | 1.17.4.1 | RNR1 [YER070W] | -
YNK1_4: Nucleoside diphosphate kinase | dUDP_C9H14N2O11P2 + ATP_C10H16N5O13P3 ⇌ dUTP_C9H15N2O14P3 + ADP_C10H15N5O10P2 | cytoplasm | 2.7.4.6 | YNK1 [YKL067W] | -
RNR1_1: Ribonucleoside-diphosphate reductase large chain 1 | thioredoxin dithiol_C6H9NO2S2R2 + ADP_C10H15N5O10P2 → dADP_C10H15N5O9P2 + thioredoxin disulfide_C6H7NO2S2R2 | cytoplasm | 1.17.4.1 | RNR1 [YER070W] or ((RNR3 [YIL066C] and RNR4 [YGR180C]) and RNR2 [YJL026W]) | -
YNK1_7: Nucleoside diphosphate kinase | dADP_C10H15N5O9P2 + ATP_C10H16N5O13P3 ⇌ dATP_C10H16N5O12P3 + ADP_C10H15N5O10P2 | cytoplasm | 2.7.4.6 | YNK1 [YKL067W] | -
YNK1_8: Nucleoside diphosphate kinase | GDP_C10H15N5O11P2 + ATP_C10H16N5O13P3 ⇌ GTP_C10H16N5O14P3 + ADP_C10H15N5O10P2 | cytoplasm | 2.7.4.6 | YNK1 [YKL067W] | -
YNK1_9: Nucleoside diphosphate kinase | IDP_C10H14N4O11P2 + ATP_C10H16N5O13P3 ⇌ ITP_C10H15N4O14P3 + ADP_C10H15N5O10P2 | cytoplasm | 2.7.4.6 | YNK1 [YKL067W] | -
YNK1_2: Nucleoside diphosphate kinase | CDP_C9H15N3O11P2 + ATP_C10H16N5O13P3 ⇌ CTP_C9H16N3O14P3 + ADP_C10H15N5O10P2 | cytoplasm | 2.7.4.6 | YNK1 [YKL067W] | -
YNK1_1: Nucleoside diphosphate kinase | UDP_C9H14N2O12P2 + ATP_C10H16N5O13P3 ⇌ UTP_C9H15N2O15P3 + ADP_C10H15N5O10P2 | cytoplasm | 2.7.4.6 | YNK1 [YKL067W] | -
YNK1_6: Nucleoside diphosphate kinase | ATP_C10H16N5O13P3 + dTDP_C10H16N2O11P2 ⇌ dTTP_C10H17N2O14P3 + ADP_C10H15N5O10P2 | cytoplasm | 2.7.4.6 | YNK1 [YKL067W] | -
YNK1_5: Nucleoside diphosphate kinase | dCDP_C9H15N3O10P2 + ATP_C10H16N5O13P3 ⇌ dCTP_C9H16N3O13P3 + ADP_C10H15N5O10P2 | cytoplasm | 2.7.4.6 | YNK1 [YKL067W] | -
YNK1_3: Nucleoside diphosphate kinase | ATP_C10H16N5O13P3 + dGDP_C10H15N5O10P2 ⇌ dGTP_C10H16N5O13P3 + ADP_C10H15N5O10P2 | cytoplasm | 2.7.4.6 | YNK1 [YKL067W] | -
ADK1_3: Adenylate kinase cytosolic | ITP_C10H15N4O14P3 + AMP_C10H14N5O7P ⇌ IDP_C10H14N4O11P2 + ADP_C10H15N5O10P2 | cytoplasm | 2.7.4.3 | ADK1 [YDR226W] | -
ADK1_2: Adenylate kinase cytosolic | GTP_C10H16N5O14P3 + AMP_C10H14N5O7P ⇌ GDP_C10H15N5O11P2 + ADP_C10H15N5O10P2 | cytoplasm | 2.7.4.3 | ADK1 [YDR226W] | -
ADK1_1: Adenylate kinase cytosolic | AMP_C10H14N5O7P + ATP_C10H16N5O13P3 ⇌ 2 ADP_C10H15N5O10P2 | cytoplasm | 2.7.4.3 | ADK1 [YDR226W] | -
U19_: Adenylate kinase, dAMP kinase | dAMP_C10H14N5O6P + ATP_C10H16N5O13P3 ⇌ dADP_C10H15N5O9P2 + ADP_C10H15N5O10P2 | cytoplasm | 2.7.4.11 | - | -
URA6_3: Uridylate kinase | dUMP_C9H13N2O8P + ATP_C10H16N5O13P3 ⇌ dUDP_C9H14N2O11P2 + ADP_C10H15N5O10P2 | cytoplasm | 2.7.4.- | URA6 [YKL024C] | -
RNR3: Ribonucleoside-diphosphate reductase large chain 2 | thioredoxin dithiol_C6H9NO2S2R2 + ADP_C10H15N5O10P2 → dADP_C10H15N5O9P2 + thioredoxin disulfide_C6H7NO2S2R2 | cytoplasm | 1.17.4.1 | - | -
RNR1_2: Ribonucleoside-diphosphate reductase large chain 1 | GDP_C10H15N5O11P2 + thioredoxin dithiol_C6H9NO2S2R2 → thioredoxin disulfide_C6H7NO2S2R2 + dGDP_C10H15N5O10P2 | cytoplasm | 1.17.4.1 | RNR1 [YER070W] | -
U40_: Nucleoside triphosphatase | dGTP_C10H16N5O13P3 → 3 phosphate_H3O4P + deoxyguanosine_C10H13N5O4 | cytoplasm | 3.6.1.- | - | -
PNP1_5: Purine nucleoside phosphorylase | phosphate_H3O4P + deoxyguanosine_C10H13N5O4 ⇌ guanine_C5H5N5O + 2-deoxyribose 1-phosphate_C5H11O7P | cytoplasm | 2.4.2.1 | PNP1 [YLR209C] | -
PNP1_3: Purine nucleoside phosphorylase | deoxyinosine_C10H12N4O4 + phosphate_H3O4P ⇌ 2-deoxyribose 1-phosphate_C5H11O7P + hypoxanthine_C5H4N4O | cytoplasm | 2.4.2.1 | PNP1 [YLR209C] | -
PNP1_4: Purine nucleoside phosphorylase | phosphate_H3O4P + deoxyadenosine_C10H13N5O3 ⇌ 2-deoxyribose 1-phosphate_C5H11O7P + adenine_C5H5N5 | cytoplasm | 2.4.2.1 | PNP1 [YLR209C] | -
APT1: Adenine phosphoribosyltransferase 1 | 5-phospho-alpha-D-ribose 1-diphosphate_C5H13O14P3 + adenine_C5H5N5 → diphosphate_H4O7P2 + AMP_C10H14N5O7P | cytoplasm | 2.4.2.7 | APT2 [YDR441C] or APT1 [YML022W] | -
AMD1_2: AMP deaminase | AMP_C10H14N5O7P → D-ribose 5-phosphate_C5H11O8P + adenine_C5H5N5 | cytoplasm | 3.5.4.6 | (YBR284W or YJL070C) or AMD1 [YML035C] | -
PNP1_7: Purine nucleoside phosphorylase | D-ribose 1-phosphate_C5H11O8P + adenine_C5H5N5 ⇌ phosphate_H3O4P + adenosine_C10H13N5O4 | cytoplasm | 2.4.2.1 | PNP1 [YLR209C] | -
YJR105W: Adenosine kinase | adenosine_C10H13N5O4 + ATP_C10H16N5O13P3 → AMP_C10H14N5O7P + ADP_C10H15N5O10P2 | cytoplasm | 2.7.1.20 | ADO1 [YJR105W] | -
U30_: 5'-nucleotidase | AMP_C10H14N5O7P → phosphate_H3O4P + adenosine_C10H13N5O4 | cytoplasm | 3.1.3.5 | - | -
AAH1_1: Adenosine deaminase | adenosine_C10H13N5O4 → inosine_C10H12N4O5 + NH3_H3N | cytoplasm | 3.5.4.4 | AAH1 [YNL141W] | -
DCD1_2: Deoxycytidylate deaminase | dCTP_C9H16N3O13P3 ⇌ dUTP_C9H15N2O14P3 + NH3_H3N | cytoplasm | 3.5.4.12 | DCD1 [YHR144C] | -
PNP1_6: Purine nucleoside phosphorylase | D-ribose 1-phosphate_C5H11O8P + hypoxanthine_C5H4N4O ⇌ inosine_C10H12N4O5 + phosphate_H3O4P | cytoplasm | 2.4.2.1 | PNP1 [YLR209C] | -
U20_: Inosine kinase | inosine_C10H12N4O5 + ATP_C10H16N5O13P3 → IMP_C10H13N4O8P + ADP_C10H15N5O10P2 | cytoplasm | 2.7.1.73 | - | -
U32_: 5'-nucleotidase | IMP_C10H13N4O8P → inosine_C10H12N4O5 + phosphate_H3O4P | cytoplasm | 3.1.3.5 | - | -
PNP1_8: Purine nucleoside phosphorylase | guanine_C5H5N5O + D-ribose 1-phosphate_C5H11O8P ⇌ phosphate_H3O4P + guanosine_C10H13N5O5 | cytoplasm | 2.4.2.1 | PNP1 [YLR209C] | -
URH1_1: Uridine nucleosidase | guanosine_C10H13N5O5 → D-ribose_C5H10O5 + guanine_C5H5N5O | cytoplasm | 3.2.2.3 | URH1 [YDR400W] | -
HPT1_2: Hypoxanthine-guanine phosphoribosyltransferase | guanine_C5H5N5O + 5-phospho-alpha-D-ribose 1-diphosphate_C5H13O14P3 → diphosphate_H4O7P2 + GMP_C10H14N5O8P | cytoplasm | 2.4.2.8 | HPT1 [YDR399W] | -
U31_: 5'-nucleotidase | GMP_C10H14N5O8P → phosphate_H3O4P + guanosine_C10H13N5O5 | cytoplasm | 3.1.3.5 | - | -
U21_: Guanosine kinase | ATP_C10H16N5O13P3 + guanosine_C10H13N5O5 → GMP_C10H14N5O8P + ADP_C10H15N5O10P2 | cytoplasm | 2.7.1.73 | - | -
PNP1_9: Purine nucleoside phosphorylase | xanthine_C5H4N4O2 + D-ribose 1-phosphate_C5H11O8P ⇌ xanthosine_C10H12N4O6 + phosphate_H3O4P | cytoplasm | 2.4.2.1 | PNP1 [YLR209C] | -
U22_: Uridine phosphorylase | phosphate_H3O4P + uridine_C9H12N2O6 ⇌ uracil_C4H4N2O2 + D-ribose 1-phosphate_C5H11O8P | cytoplasm | 2.4.2.3 | - | -
URH1_2: Uridine nucleosidase | adenosine_C10H13N5O4 → D-ribose_C5H10O5 + adenine_C5H5N5 | cytoplasm | 3.2.2.3 | URH1 [YDR400W] | -
AAH1_3: Adenosine deaminase | adenine_C5H5N5 → NH3_H3N + hypoxanthine_C5H4N4O | cytoplasm | 3.5.4.4 | AAH1 [YNL141W] | -
HPT1_1: Hypoxanthine-guanine phosphoribosyltransferase | 5-phospho-alpha-D-ribose 1-diphosphate_C5H13O14P3 + hypoxanthine_C5H4N4O → IMP_C10H13N4O8P + diphosphate_H4O7P2 | cytoplasm | 2.4.2.8 | HPT1 [YDR399W] | -
U38_: Ribonucleoside-triphosphate reductase | UTP_C9H15N2O15P3 + thioredoxin dithiol_C6H9NO2S2R2 → dUTP_C9H15N2O14P3 + thioredoxin disulfide_C6H7NO2S2R2 | cytoplasm | 1.17.4.2 | - | -
U37_: Ribonucleoside-triphosphate reductase | thioredoxin dithiol_C6H9NO2S2R2 + CTP_C9H16N3O14P3 → dCTP_C9H16N3O13P3 + thioredoxin disulfide_C6H7NO2S2R2 | cytoplasm | 1.17.4.2 | - | -
U36_: Ribonucleoside-triphosphate reductase | GTP_C10H16N5O14P3 + thioredoxin dithiol_C6H9NO2S2R2 → dGTP_C10H16N5O13P3 + thioredoxin disulfide_C6H7NO2S2R2 | cytoplasm | 1.17.4.2 | - | -
U39_: Nucleoside triphosphatase | GTP_C10H16N5O14P3 → 3 phosphate_H3O4P + guanosine_C10H13N5O5 | cytoplasm | 3.6.1.- | - | -
RNR1_3: Ribonucleoside-diphosphate reductase large chain 1 | CDP_C9H15N3O11P2 + thioredoxin dithiol_C6H9NO2S2R2 → dCDP_C9H15N3O10P2 + thioredoxin disulfide_C6H7NO2S2R2 | cytoplasm | 1.17.4.1 | RNR1 [YER070W] | -
ADK2_2: Adenylate kinase 2 | AMP_C10H14N5O7P + GTP_C10H16N5O14P3 ⇌ GDP_C10H15N5O11P2 + ADP_C10H15N5O10P2 | mitochondrion | 2.7.4.3 | ADK2 [YER170W] | -
ADK2_3: Adenylate kinase 2 | ITP_C10H15N4O14P3 + AMP_C10H14N5O7P ⇌ IDP_C10H14N4O11P2 + ADP_C10H15N5O10P2 | mitochondrion | 2.7.4.3 | ADK2 [YER170W] | -
ADK2_1: Adenylate kinase 2 | AMP_C10H14N5O7P + ATP_C10H16N5O13P3 ⇌ 2 ADP_C10H15N5O10P2 | mitochondrion | 2.7.4.3 | ADK2 [YER170W] | -
U23_: CMP glycosylase | CMP_C9H14N3O8P → D-ribose 5-phosphate_C5H11O8P + cytosine_C4H5N3O | cytoplasm | 3.2.2.10 | - | -
U24_: 5'-nucleotidase | dUMP_C9H13N2O8P → phosphate_H3O4P + deoxyuridine_C9H12N2O5 | cytoplasm | 3.1.3.5 | - | -
U25_: 5'-nucleotidase | dTMP_C10H15N2O8P → phosphate_H3O4P + thymidine_C10H14N2O5 | cytoplasm | 3.1.3.5 | - | -
U26_: 5'-nucleotidase | dAMP_C10H14N5O6P → phosphate_H3O4P + deoxyadenosine_C10H13N5O3 | cytoplasm | 3.1.3.5 | - | -
AAH1_2: Adenosine deaminase | deoxyadenosine_C10H13N5O3 → deoxyinosine_C10H12N4O4 + NH3_H3N | cytoplasm | 3.5.4.4 | AAH1 [YNL141W] | -
U28_: 5'-nucleotidase | dCMP_C9H14N3O7P → phosphate_H3O4P + deoxycytidine_C9H13N3O4 | cytoplasm | 3.1.3.5 | - | -
U27_: 5'-nucleotidase | dGMP_C10H14N5O7P → phosphate_H3O4P + deoxyguanosine_C10H13N5O4 | cytoplasm | 3.1.3.5 | - | -
XPT1: Xanthine phosphoribosyltransferase 1 | xanthine_C5H4N4O2 + 5-phospho-alpha-D-ribose 1-diphosphate_C5H13O14P3 → diphosphate_H4O7P2 + xanthosine 5'-phosphate_C10H13N4O9P | cytoplasm | 2.4.2.- | XPT1 [YJR133W] | -
U33_: 5'-nucleotidase | xanthosine 5'-phosphate_C10H13N4O9P → xanthosine_C10H12N4O6 + phosphate_H3O4P | cytoplasm | 3.1.3.5 | - | -
U29_: 5'-nucleotidase | CMP_C9H14N3O8P → cytidine_C9H13N3O5 + phosphate_H3O4P | cytoplasm | 3.1.3.5 | - | -
U34_: 5'-nucleotidase | UMP_C9H13N2O9P → phosphate_H3O4P + uridine_C9H12N2O6 | cytoplasm | 3.1.3.5 | - | -
U35_: Ribonucleoside-triphosphate reductase | thioredoxin dithiol_C6H9NO2S2R2 + ATP_C10H16N5O13P3 → dATP_C10H16N5O12P3 + thioredoxin disulfide_C6H7NO2S2R2 | cytoplasm | 1.17.4.2 | - | -

Genes: APT2, APT1, PNP1, RNR1, RNR3, RNR4, RNR2, ADO1, YBR284W, YJL070C, AMD1, ADK2, DCD1, YNK1, ADK1, AAH1, URH1, HPT1, URA6, XPT1